Pathway: L-arginine biosynthesis
Organism: Frankia alni (strain DSM 45986 / CECT 9034 / ACN14a)

Class: Amino-acid biosynthesis

Sub-pathway: L-arginine from L-ornithine and carbamoyl phosphate
Step 2 of 3: Argininosuccinate synthase, gene argG (FRAAL5202), UniProt Q0RFB2, EC 6.3.4.5
  L-citrulline + L-aspartate + ATP = 2-(N(omega)-L-arginino)succinate + AMP + diphosphate + H(+) [RHEA:10932]
  Location: Cytoplasm
  Evidence for the pathway: by sequence model

Sub-pathway: N(2)-acetyl-L-ornithine from L-glutamate
Step 2 of 4: Acetylglutamate kinase, gene argB (FRAAL5206), UniProt Q0RFA8, EC 2.7.2.8
  N-acetyl-L-glutamate + ATP = N-acetyl-L-glutamyl 5-phosphate + ADP [RHEA:14629]
  Location: Cytoplasm
  Function: Catalyzes the ATP-dependent phosphorylation of N-acetyl-L-glutamate.
  Evidence for the pathway: by sequence model
